Pathway figure: Production of diterpenes in E
Paper: Biosynthetic Origin of the Ether Ring in Platensimycin. Jeffrey D. Rudolf, et al. J Am Chem Soc. ;138(51):16711-16721. PMC5466352, F3

Caption: Production of diterpenes in E. coli SB12301 by a two-plasmid system. The terpene building blocks DMAPP (13) and IPP (14) are biosynthesized using the E. coli endogenous pathway supplemented with extra copies of DXS, DXR, and IDI encoded by pBS12301. PtmT4 catalyzing GGPP (15) formation from 13 and 14, the type II DTS PtmT2 cyclizing 15 into ent-CPP (16), and the type I DTS PtmT3 finally converting 16 into (16R)-ent-kauran-16-ol (3), respectively, were encoded by pBS12304.
